Organism: Homo sapiens

Regulation collected from pathway and interaction resources:
1. PSAP (Prosaposin) acts on [this gene product] [EMBRACE, Ramilowski2015; PMID 16169070]

Intercellular roles and location: receptor

Target: CELSR1
Identifier: A0A6I8PL36